Organism: Homo sapiens
Source: PhosphoSitePlus regulatory sites

Modified sites with a known effect (3):
- S57 phosphorylation: PAMYDDEsAIDFSAY | function: enzymatic activity, induced | process: transcription, induced | note: activates PPARgamma2 promoter | PMID 25680545
- K120 sumoylation: PAAPRLLkREPDWGD | function: molecular association, regulation | process: transcription, inhibited | protein binding: p300 (disrupted) | PMID 16397300
- S167 phosphorylation: SPEPPRSsPRQTPAP | process: cell motility, induced; transcription, induced | PMID 23993701

Protein: CEBPD (CCAAT enhancer binding protein delta)
Protein type: DNA-binding; Motility/polarity/chemotaxis
UniProt: P49716
